4-Hydroxy-2-quinolinecarboxylic acid
KEGG compound C01717
Also called: Kynurenic acid; Kynurenate

Properties:
* Formula: C10H7NO3
* Exact mass: 189.0426
* Mol weight: 189.17

Reactions:
* 4-Hydroxy-2-quinolinecarboxylic acid + Oxygen + NADH + H+ <=> 7,8-Dihydro-7,8-dihydroxykynurenate + NAD+ (R03439, EC 1.14.99.2)
* 4-Hydroxy-2-quinolinecarboxylic acid + Oxygen + NADPH + H+ <=> 7,8-Dihydro-7,8-dihydroxykynurenate + NADP+ (R03440, EC 1.14.99.2)
* 4-Hydroxy-2-quinolinecarboxylic acid + Reduced acceptor + Oxygen <=> 7,8-Dihydro-7,8-dihydroxykynurenate + Acceptor (R03441, EC 1.14.99.2)
* 4-(2-Aminophenyl)-2,4-dioxobutanoate <=> 4-Hydroxy-2-quinolinecarboxylic acid + H2O (R03445, EC 2.6.1.63, 2.6.1.7)
* 2-Quinolinecarboxylic acid + Acceptor + H2O <=> 4-Hydroxy-2-quinolinecarboxylic acid + Reduced acceptor (R03687, EC 1.3.99.18)
* L-Kynurenine + 2-Oxoglutarate <=> 4-Hydroxy-2-quinolinecarboxylic acid + L-Glutamate + H2O (R12688, EC 2.6.1.7)
* L-Kynurenine + Glyoxylate <=> 4-Hydroxy-2-quinolinecarboxylic acid + Glycine + H2O (R12692, EC 2.6.1.63)

Pathways:
* Tryptophan metabolism (map00380)
* Metabolic pathways (map01100)

Networks:
* Nuclear receptor signaling (cancer) (nt06227)
* Cushing syndrome (nt06360)

Cross-references:
* CAS: 492-27-3
* PubChem: 4854
* ChEBI: 18344
* KNApSAcK: C00026453 C00026494
* PDB-CCD: KYA[PDBj]
* J-GLOBAL: J6.059C
